Pathway figure: Interplay between reactive oxygen species (ROS) and the central carbon metabolism
Paper: Reactive Oxygen Species, Metabolic Plasticity, and Drug Resistance in Cancer. Vikas Bhardwaj, et al. Int J Mol Sci. 2020 May;21(10):3412. PMC7279373, F1
Candidate Homo sapiens genes, from OCR of the figure and alias matching: G6PD, GAPDH, PDK1, ME1

Caption: Interplay between reactive oxygen species (ROS) and the central carbon metabolism. ROS impact cellular metabolism through regulating key enzymes in glycolysis pathway/TCA cycle as well as redox signaling pathways; reciprocally, energy metabolic pathways especially PPP balance ROS homeostasis in cancer cells. PPP, pentose phosphate pathway; HK, hexokinase; PFK1, phosphofructokinase 1; PDK1, pyruvate dehydrogenase kinase; G6PD, glucose 6-phosphate dehydrogenase; Aco, aconitase; αKGDH, Alpha ketoglutarate dehydrogenase; IDH, isocitrate dehydrogenase; ME1, malic enzyme 1.
